Sch.336
Type: synthetic organic

Targets:
CB1 receptor [CNR1] (agonist, inverse agonist; pEC50 6.7; human; PMID 16258021)
CB1 receptor [CNR1] (agonist, inverse agonist; pKi 6.0; human; PMID 15664857)
CB2 receptor [CNR2] (agonist, inverse agonist, selective; pKi 9.4; human; PMID 15664857)
CB2 receptor [CNR2] (agonist, inverse agonist, selective; pKi 8.7; human; PMID 16258021)